DGKZ (Diacylglycerol kinase zeta, Q13574), Homo sapiens
=======================================================

Lipid metabolism enzyme curated in SwissLipids (SLP:000000547). Curated reactions: 10.

1. 1-hexadecanoyl-2-(5Z,8Z,11Z,14Z-eicosatetraenoyl)-sn-glycerol + ATP => ADP + H+ + 1-hexadecanoyl-2-(5Z,8Z,11Z,14Z-eicosatetraenoyl)-sn-glycero-3-phosphate (RHEA:40336)
2. ATP + 1-octadecanoyl-2-(5Z,8Z,11Z,14Z-eicosatetraenoyl)-sn-glycerol => H+ + ADP + 1-octadecanoyl-2-(5Z,8Z,11Z,14Z-eicosatetraenoyl)-sn-glycero-3-phosphate (RHEA:40324)
3. 1-eicosanoyl-2-(5Z,8Z,11Z,14Z-eicosatetraenoyl)-sn-glycerol + ATP => ADP + 1-eicosanoyl-2-(5Z,8Z,11Z,14Z-eicosatetraenoyl)-sn-glycero-3-phosphate + H+ (RHEA:40332)
4. 1,2-di-(9Z-octadecenoyl)-sn-glycerol + ATP => 1,2-di-(9Z-octadecenoyl)-sn-glycero-3-phosphate + ADP + H+ (RHEA:40328)
5. 1,2-di-(5Z,8Z,11Z,14Z-eicosatetraenoyl)-sn-glycerol + ATP => H+ + ADP + 1,2-di-(5Z,8Z,11Z,14Z-eicosatetraenoyl)-sn-glycero-3-phosphate (RHEA:40352)
6. 1-octadecanoyl-2-(4Z,7Z,10Z,13Z,16Z,19Z-docosahexaenoyl)-sn-glycerol + ATP => H+ + ADP + 1-octadecanoyl-2-(4Z,7Z,10Z,13Z,16Z,19Z-docosahexaenoyl)-sn-glycero-3-phosphate (RHEA:40360)
7. 1-O-hexadecyl-2-(9Z-octadecenoyl)-sn-glycerol + ATP => 1-O-hexadecyl-2-(9Z-octadecenoyl)-sn-glycero-3-phosphate + ADP + H+ (RHEA:40408)
8. ATP + 1-O-hexadecyl-sn-glycerol => 1-O-hexadecyl-sn-glycero-3-phosphate + H+ + ADP (RHEA:41673)
9. ATP + 1-O-hexadecyl-2-acetyl-sn-glycerol => 1-O-hexadecyl-2-acetyl-sn-glycero-3-phosphate + ADP + H+ (RHEA:41677)
10. 1-O-hexadecyl-2-(5Z,8Z,11Z,14Z-eicosatetraenoyl)-sn-glycerol + ATP => H+ + ADP + 1-O-hexadecyl-2-(5Z,8Z,11Z,14Z-eicosatetraenoyl)-sn-glycero-3-phosphate (RHEA:40404)